Chitin degradation in Medicago truncatula (Barrel medic) (Medicago tribuloides)

Class: Glycan degradation

Member: Class V chitinase CHIT5a, gene CHIT5A (MTR_1g013150), UniProt A0A072VEP0, EC 3.2.1.14
  Random endo-hydrolysis of N-acetyl-beta-D-glucosaminide (1->4)-beta-linkages in chitin and chitodextrins. PMID:27383628
  Function: Possesses chitinase activity in vitro toward glycol chitin, carboxymethyl-chitin, colloidal chitin, and the chitin oligosaccharides (N-acetylglucosamine) (GlcNAc)6 and (GlcNAc)5 (PubMed:27383628). Hydrolyzes (GlcNAc)6 into (GlcNAc)4 and (GlcNAc)2, or two (GlcNAc)3 molecules (PubMed:27383628). Has the capacity to inhibit hyphal growth of the fungus Trichoderma viride in an agar-plate bioassay (PubMed:27383628).
  Evidence for the pathway: curator inference
Member: Class V chitinase CHIT5b, gene CHIT5B (MTR_4g117000), UniProt A0A072UR65, EC 3.2.1.14
  Random endo-hydrolysis of N-acetyl-beta-D-glucosaminide (1->4)-beta-linkages in chitin and chitodextrins. PMID:27383628
  Function: Possesses chitinase activity in vitro toward glycol chitin, carboxymethyl-chitin, colloidal chitin, and the chitin oligosaccharides (N-acetylglucosamine) (GlcNAc)6 and (GlcNAc)5 (PubMed:27383628). Hydrolyzes (GlcNAc)6 into (GlcNAc)4 and (GlcNAc)2, or two (GlcNAc)3 molecules (PubMed:27383628). Has the capacity to reduce hyphal growth of the fungus Trichoderma viride in an agar-plate bioassay (PubMed:27383628).
  Evidence for the pathway: curator inference
